N(6)-methyl-L-lysyl(27)-[histone H3] + S-adenosyl-L-methionine = N(6),N(6)-dimethyl-L-lysyl(27)-[histone H3] + S-adenosyl-L-homocysteine + H(+)
Rhea reaction RHEA:60300

Left side:
- N(6)-methyl-L-lysyl(27)-[histone H3]: GENERIC:15544; reactive part N(6)-methyl-L-lysine residue (CHEBI:61929, position 27)
- S-adenosyl-L-methionine [S-adenosyl-L-methionine zwitterion]: CHEBI:59789; formula C15H23N6O5S, charge 1; SMILES C[S+](CC[C@H]([NH3+])C(=O)[O-])C[C@H]1O[C@@H](n2cnc3c(N)ncnc32)[C@H](O)[C@@H]1O
Right side:
- N(6),N(6)-dimethyl-L-lysyl(27)-[histone H3]: GENERIC:15539; reactive part N(6),N(6)-dimethyl-L-lysine residue (CHEBI:61976, position 27)
- S-adenosyl-L-homocysteine [S-adenosyl-L-homocysteine zwitterion]: CHEBI:57856; formula C14H20N6O5S, charge 0; SMILES Nc1ncnc2c1ncn2[C@@H]1O[C@H](CSCC[C@H]([NH3+])C(=O)[O-])[C@@H](O)[C@H]1O
- H(+) [hydron]: CHEBI:15378; formula H, charge 1; SMILES [H+]
Reaction SMILES (left to right): *N[C@@H](CCCC[NH2+]C)C(*)=O.C[S+](CC[C@H]([NH3+])C(=O)[O-])C[C@H]1O[C@@H](N2C=NC3=C2N=CN=C3N)[C@H](O)[C@@H]1O>>*N[C@@H](CCCC[NH+](C)C)C(*)=O.NC1=NC=NC2=C1N=CN2[C@@H]1O[C@H](CSCC[C@H]([NH3+])C(=O)[O-])[C@@H](O)[C@H]1O.[H+]
Status: approved, chemically balanced.
Cross-references: MetaCyc RXN-20606
Comment: RHEA:60300 part of RHEA:60292 RHEA:60300 part of RHEA:64452
Specific form of: N(6)-methyl-L-lysyl-[histone] + S-adenosyl-L-methionine = N(6),N(6)-dimethyl-L-lysyl-[histone] + S-adenosyl-L-homocysteine + H(+) (RHEA:21696)

Enzymes curated in Swiss-Prot (1 proteins, 1 organisms):
- Nicotiana tabacum (Common tobacco): SUVH1, Histone-lysine N-methyltransferase, H3 lysine-9 specific SUVH1 (Q93YF5; curator inference; PMID:15546353)

Literature: PMID:21317239, PMID:15231737, PMID:16682010, PMID:12435631, PMID:19026780, PMID:12351676, PMID:17200670
